1,2,3,4,6,7,8-heptachlorodibenzodioxin
Rattus norvegicus, Comparative Toxicogenomics Database, MeSH C046839

1,2,3,4,6,7,8-heptachlorodibenzodioxin results in increased expression of mRNA:
- Cyp1a1, Cyp1b1 (PMID 25654323)

1,2,3,4,6,7,8-heptachlorodibenzodioxin results in increased activity of protein:
- Ahr (PMID 25654323)

1,2,3,4,6,7,8-heptachlorodibenzodioxin results in increased expression of protein:
- Cyp1a1 (PMID 25654323)

1,2,3,4,6,7,8-heptachlorodibenzodioxin results in increased localization of protein:
- Src (PMID 10401681)
